Regulated entity: CEP76
Type: protein
Organism: Homo sapiens
Identifier: Q8TAP6
Protein name: Centrosomal protein of 76 kDa

Curated causal relations that act on it:
- CyclinA2/CDK2 (complex: CCNA2, CDK2) down-regulates the activity of CEP76 by phosphorylation at Ser83 (VEQELPSsPKQPICF).
  Evidence (PMID 27065328; Homo sapiens, HEK-293 cell): Cep76 is phosphorylated by cyclin A/CDK2 at a single site S83. These data suggest that the phosphomimetic mutant is functional and that phosphorylation at S83 is critical for Cep76 to suppress centriole amplification.
  Evidence (PMID 27065328; Homo sapiens, U2-OS cell): Mechanistically, Cep76 phosphorylation inhibits activation of polo-like kinase 1 (Plk1), thereby blocking premature centriole disengagement and subsequent amplification. we conclude that Cep76 inhibits centriole disengagement and consequently amplification by blocking Plk1 activation at the centrosome.